# nucleus
Organism: Homo sapiens
Source: LOCATE, location

Members (3933):
A1CF, AAAS, AARS1, AATF, ABHD11, ABHD14B, ABI2, ABL1, ABRA, ABT1, ACACB, ACD, ACIN1, ACOT7, ACTB, ACTC1, ACTL6A, ACTL6B, ACTN4, ACYP2, ADAM10, ADAMTS13, ADAP1, ADAP2, ADAR, ADARB1, ADARB2, ADD2, ADH5, ADI1, ADIG, ADK, ADNP, ADNP2, ADPGK, ADPRS, ADRM1, AEBP2, AFDN, AFF1, AFF2, AFF3, AFF4, AFMID, AGAP2, AGBL5, AGFG1, AGTPBP1, AHCTF1, AHDC1
AHNAK, AHNAK2, AHR, AHRR, AIF1, AIF1L, AIFM1, AIFM3, AIMP1, AIMP2, AIPL1, AIRE, AJUBA, AK6, AKAP1, AKAP13, AKAP6, AKAP8, AKAP8L, AKIP1, AKNA, AKR1C3, AKT1, AKT1S1, AKT2, AKT3, ALDH3A1, ALKBH1, ALKBH2, ALKBH3, ALOX15B, ALOX5, ALOX5AP, ALPI, ALPK3, ALX1, ALX3, ALX4, ALYREF, AMACR, AMIGO2, ANAPC11, ANAPC4, ANG, ANK1, ANK2, ANKH, ANKLE1, ANKRD1, ANKRD11
ANKRD12, ANKRD17, ANKRD2, ANKRD23, ANKRD37, ANKS1B, ANKS3, ANLN, ANP32A, ANP32B, ANP32CP, ANP32E, ANXA1, ANXA11, ANXA2, ANXA4, ANXA5, ANXA7, AP2A1, APAF1, APBB1, APBB2, APBB3, APC, APC2, APEX1, APEX2, API5, APLF, APLP2, APOBEC1, APOBEC3G, APOLD1, APP, APTX, AR, ARFIP2, ARGFX, ARHGAP17, ARHGAP35, ARHGAP39, ARHGEF11, ARHGEF3, ARID1A, ARID1B, ARID2, ARID3A, ARID3B, ARID4A, ARID4B
ARID5A, ARID5B, ARIH1, ARIH2, ARL13B, ARL3, ARL4A, ARL4C, ARL5A, ARL6IP4, ARMC2, ARNT, ARNT2, ARPC3, ARRB1, ARRB2, ART1, ARVCF, ARX, ASB8, ASCC1, ASCC2, ASCC3, ASCL1, ASCL2, ASCL3, ASF1A, ASF1B, ASH1L, ASH2L, ASPM, ASPSCR1, ASS1, ASXL1, ATAD3A, ATAD3B, ATAD3C, ATE1, ATF1, ATF2, ATF3, ATF4, ATF5, ATF6, ATF6B, ATF7, ATF7IP, ATG10, ATG4B, ATM
ATMIN, ATN1, ATOH1, ATOSB, ATP5F1B, ATR, ATRIP, ATRX, ATXN1, ATXN2L, ATXN3, ATXN7, AURKA, AURKB, AVEN, AVP, AXIN1, AZU1, BABAM1, BABAM2, BACC1, BACH1, BACH2, BAG1, BAG2, BAG6, BAHCC1, BAIAP2, BANF1, BANF2, BANP, BAP1, BARD1, BARHL1, BARHL2, BARX1, BARX2, BASP1, BATF, BAX, BAZ1A, BAZ1B, BAZ2A, BAZ2B, BBS5, BBX, BCAS2, BCAS3, BCCIP, BCL11A
BCL11B, BCL2, BCL2L1, BCL2L11, BCL2L13, BCL2L2, BCL3, BCL6, BCL6B, BCL9, BCLAF1, BCOR, BCR, BDP1, BECN1, BEGAIN, BEX3, BGLAP, BHLHA15, BHLHE22, BHLHE23, BHLHE40, BHLHE41, BIK, BIN1, BIRC5, BIRC6, BIRC7, BLM, BLMH, BLVRA, BLZF1, BMAL1, BMAL2, BMI1, BMP2K, BMS1, BNC1, BNC2, BNIP3L, BOLL, BOP1, BPTF, BPY2, BRCA1, BRCC3, BRD1, BRD2, BRD3, BRD4
BRD7, BRD8, BRDT, BRF1, BRF2, BRIX1, BRMS1L, BRPF1, BRPF3, BRSK1, BRSK2, BRWD1, BSN, BTAF1, BTBD1, BTBD10, BTBD2, BTBD7, BTF3, BTG2, BUB1, BUB1B, BUB3, BUD23, BUD31, BYSL, BZW1, BZW2, C11orf54, C19orf47, C19orf53, C1D, C1QBP, C1QTNF12, C1QTNF3, C2CD4A, C2CD4B, C6orf62, CA2, CA9, CABIN1, CABLES1, CABYR, CACNA1F, CACNB3, CACYBP, CADPS2, CAGE1, CALB1, CALB2
CALCOCO1, CALCOCO2, CALM1, CALM2, CALM3, CALML3, CALML6, CAMK1, CAMK1D, CAMK2A, CAMK2D, CAMK2G, CAMK4, CAMKK1, CAMKK2, CAMKV, CAMLG, CAMTA1, CAND1, CAPG, CAPN1, CAPN10, CAPN15, CAPN3, CAPN7, CAPN9, CARD19, CARD6, CARD8, CARF, CARM1, CASC3, CASK, CASP10, CASP2, CASP6, CASP7, CASP8, CASP8AP2, CASP9, CAST, CASZ1, CATSPER3, CBFA2T2, CBFA2T3, CBFB, CBL, CBLC, CBS, CBX1
CBX2, CBX3, CBX4, CBX5, CBX6, CBX7, CBX8, CBY1, CC2D1A, CCAR2, CCDC110, CCDC17, CCDC59, CCDC6, CCDC86, CCHCR1, CCIN, CCL27, CCNA1, CCNA2, CCNB1, CCNB1IP1, CCNB3, CCNC, CCND1, CCND2, CCND3, CCNDBP1, CCNE1, CCNE2, CCNF, CCNG1, CCNG2, CCNH, CCNK, CCNL1, CCNL2, CCNO, CCNQ, CCNT1, CCNT2, CCNY, CCS, CCT2, CD38, CD3E, CD68, CDA, CDAN1, CDC14A
CDC14B, CDC14C, CDC23, CDC25A, CDC25B, CDC25C, CDC34, CDC40, CDC45, CDC5L, CDC6, CDC7, CDC73, CDCA4, CDCA7, CDCA7L, CDCA8, CDK1, CDK11A, CDK11B, CDK12, CDK13, CDK14, CDK19, CDK2, CDK20, CDK2AP1, CDK3, CDK4, CDK5, CDK6, CDK7, CDK8, CDK9, CDKL2, CDKL3, CDKN1A, CDKN1B, CDKN1C, CDKN2A, CDKN2AIP, CDKN2C, CDKN2D, CDKN3, CDR2, CDX2, CDX4, CDY1, CDY2A, CDYL
CEBPA, CEBPB, CEBPD, CEBPE, CEBPG, CEBPZ, CECR2, CELF1, CELF2, CELF3, CELF4, CELF5, CENPA, CENPB, CENPC, CENPF, CENPH, CENPK, CENPM, CENPU, CENPV, CEP57, CERKL, CERS4, CETN2, CFAP184, CFAP263, CFL1, CFL2, CGGBP1, CHAF1A, CHAF1B, CHAMP1, CHAT, CHCHD1, CHD1, CHD1L, CHD3, CHD4, CHD6, CHD7, CHEK2, CHFR, CHMP2A, CHMP2B, CHMP3, CHN2, CHRAC1, CHRNA6, CHTF18
CHTF8, CHURC1, CIAO1, CIB2, CIDEB, CIITA, CILK1, CIR1, CIRBP, CIT, CITED1, CITED2, CITED4, CIZ1, CLASP1, CLC, CLCC1, CLCN1, CLIC2, CLIC3, CLIC4, CLK1, CLK2, CLK3, CLK4, CLN3, CLOCK, CLSPN, CLU, CLUAP1, CMAS, CMC4, CMSS1, CNN2, CNNM1, CNNM2, CNNM3, CNNM4, CNOT1, CNOT2, CNOT3, CNOT4, CNOT6, CNOT7, CNOT8, CNOT9, COA4, COA6, COIL, COL6A6
COMMD7, COP1, COPS2, COPS5, COPS6, COPS7A, COPS8, COQ7, CORO2A, COX4I1, CPAP, CPD, CPSF1, CPSF2, CPSF4, CR2, CRABP2, CREB1, CREB3, CREB3L1, CREB3L2, CREB3L3, CREB5, CREBBP, CREBL2, CREBZF, CREG1, CREM, CRIP2, CRIP3, CRK, CRKL, CRMP1, CRNKL1, CRP, CRTC1, CRTC2, CRX, CRY1, CRY2, CRYAA, CRYBA1, CRYBA4, CRYGC, CRYGD, CSDC2, CSE1L, CSNK1A1, CSNK1A1L, CSNK1E
CSNK1G3, CSNK2A1, CSNK2A2, CSNK2B, CSRNP1, CSRP1, CSRP2, CSRP3, CSTB, CSTF1, CSTF2, CSTF2T, CSTF3, CSTPP1, CTBP1, CTBP2, CTCF, CTCFL, CTDP1, CTDSP2, CTNNB1, CTNNBIP1, CTNNBL1, CTNND1, CTSE, CTSH, CTU2, CUL1, CUL3, CUL4A, CUL5, CUX1, CUX2, CWC27, CXXC1, CXXC5, CYB5R4, CYCS, CYFIP1, CYGB, CYLD, CYP3A4, CYRIA, CYTH1, CYTH2, DACH1, DACT1, DALRD3, DAP3, DAPK3
DAXX, DAZ1, DAZ2, DAZ3, DAZ4, DAZAP1, DAZL, DBF4, DBF4B, DBP, DBR1, DBX2, DCAF10, DCAF13, DCAF6, DCANP1, DCK, DCLRE1A, DCLRE1B, DCLRE1C, DCP1A, DCP2, DCPS, DCTN3, DCUN1D4, DDB1, DDB2, DDIT3, DDIT4, DDX1, DDX11, DDX17, DDX18, DDX19A, DDX19B, DDX20, DDX23, DDX24, DDX27, DDX28, DDX39A, DDX3X, DDX42, DDX43, DDX46, DDX47, DDX5, DDX51, DDX52, DDX53
DDX54, DDX55, DDX56, DDX59, DDX6, DEAF1, DEDD, DEDD2, DEFB118, DEK, DENND4A, DEPTOR, DERPC, DET1, DFFA, DFFB, DGCR6, DGCR6L, DGCR8, DGKA, DGKD, DGKI, DGKQ, DGKZ, DHFR, DHRS2, DHX15, DHX16, DHX38, DHX40, DHX8, DHX9, DIDO1, DIMT1, DIP2A, DIS3, DISC1, DKC1, DLL1, DLX1, DLX2, DLX3, DLX4, DLX5, DLX6, DMAP1, DMBX1, DMC1, DMRT1, DMRT2
DMRTB1, DMTF1, DNAAF4, DNAAF5, DNAJA1, DNAJA2, DNAJA3, DNAJB2, DNAJB5, DNAJB6, DNAJC6, DNAJC7, DNASE1L3, DNASE2, DNASE2B, DNMT1, DNMT3A, DNMT3B, DNMT3L, DNPH1, DNTT, DNTTIP1, DNTTIP2, DOCK8, DPF3, DPH1, DPH3, DPPA3, DPRX, DPYSL2, DR1, DRAP1, DRC7, DROSHA, DSN1, DSP, DST, DTD1, DTL, DTNA, DTNBP1, DTX1, DTX3L, DUSP10, DUSP11, DUSP14, DUSP16, DUSP18, DUSP3, DUSP4
DUSP5, DUSP6, DUT, DUX4, DUXA, DYNC1H1, DYNC1I2, DYNLL1, DYRK1A, DYRK1B, DYRK2, DYRK3, DZIP1, E2F1, E2F2, E2F3, E2F4, E2F5, E2F6, E2F7, E2F8, E4F1, EAF1, EAF2, EBF1, EBF2, EBF4, ECH1, ECSIT, ECT2, EDC4, EDF1, EEA1, EED, EEF1A2, EEF1AKMT3, EEFSEC, EEPD1, EFCAB6, EFTUD2, EGLN2, EGLN3, EGR1, EGR3, EHD3, EHF, EHMT1, EHMT2, EID2, EIF1AX
EIF1B, EIF2AK2, EIF2S1, EIF3F, EIF4A1, EIF4A3, EIF4E, EIF4EBP1, EIF4EBP3, EIF4ENIF1, EIF4G1, EIF5A, EIF5A2, EIF5B, EIF6, ELAC1, ELAVL1, ELAVL2, ELF1, ELF2, ELF5, ELK1, ELK3, ELK4, ELL, ELL3, ELOA, ELOA2, ELOB, ELOC, ELOF1, ELP2, ELP3, ELP4, EMC2, EMD, EMG1, EMSY, EN1, EN2, EOLA1, EOMES, EP300, EP400, EPAS1, EPB41, EPB41L1, EPB41L2, EPM2A, EPN1
EPS15, EPS8, ERBB4, ERBIN, ERCC1, ERCC2, ERCC4, ERCC5, ERCC6, ERCC6L2, ERCC8, ERG, ERGIC2, ERH, ERI2, ERLIN2, ERN1, ERN2, ESCO1, ESCO2, ESF1, ESPL1, ESR1, ESR2, ESRP1, ESRP2, ESRRB, ESRRG, ESS2, ETHE1, ETS1, ETS2, ETV1, ETV2, ETV3, ETV5, ETV6, ETV7, EVX1, EWSR1, EXO1, EXOC5, EXOC8, EXOSC1, EXOSC2, EXOSC3, EXOSC4, EXOSC5, EXOSC7, EXOSC8
EXOSC9, EXTL3, EYA1, EYA2, EYA3, EYA4, EZH2, FAAP24, FAF1, FAM107B, FAM133B, FAM136A, FAM184A, FAM193A, FAM32A, FAM3B, FAM50A, FAM90A1, FAM98A, FAM9B, FAM9C, FANCA, FANCC, FANCD2, FANCF, FANCG, FANCM, FAR1, FASTK, FBH1, FBXO11, FBXO25, FBXO31, FBXO32, FBXO38, FBXO5, FBXO7, FBXW7, FEN1, FES, FGF1, FGF12, FGF14, FGF18, FGF2, FGFR1, FGFR2, FGFR3, FGFRL1, FHIP1B
FHIT, FHL2, FHL3, FHL5, FIBP, FIGLA, FIP1L1, FKBP3, FKBP4, FLI1, FLII, FMC1, FNBP1, FNTA, FNTB, FOS, FOSL1, FOSL2, FOXA1, FOXA2, FOXB1, FOXC1, FOXC2, FOXD2, FOXD3, FOXD4, FOXE3, FOXF1, FOXG1, FOXI1, FOXJ2, FOXJ3, FOXK1, FOXK2, FOXL2, FOXM1, FOXN2, FOXN3, FOXO1, FOXO4, FOXP1, FOXP2, FOXP3, FOXP4, FOXR1, FRA10AC1, FRAT1, FRAT2, FRG1, FRK
FSTL3, FTSJ3, FUBP1, FUBP3, FUS, FXR1, FXR2, FYB1, FZR1, G3BP1, GABARAPL1, GABARAPL2, GABPA, GABPB1, GADD45A, GADD45B, GADD45G, GAL, GAR1, GAREM1, GATA1, GATA3, GATA4, GATA5, GATA6, GATAD1, GATAD2A, GATAD2B, GBX2, GCFC2, GCK, GCKR, GCM1, GCM2, GCNA, GDPGP1, GEMIN2, GEMIN4, GEMIN5, GEMIN6, GEMIN7, GEN1, GET1, GET3, GET4, GFER, GFI1, GFRA1, GGNBP2, GHRHR
GID8, GINS2, GINS4, GIT2, GLI2, GLI3, GLI4, GLIS1, GLIS2, GLOD4, GLRX2, GLS2, GMEB1, GMEB2, GNAI1, GNAS, GNAZ, GNB5, GNL3, GOLGA3, GOLM2, GON4L, GPATCH3, GPATCH4, GPBP1, GPHN, GPN3, GPRASP2, GPS1, GPS2, GPSM2, GRB2, GRHL1, GRHL3, GRK5, GRWD1, GSC, GSC2, GSTK1, GSTO1, GSTT1, GSX1, GSX2, GTF2A1, GTF2A1L, GTF2A2, GTF2E2, GTF2F1, GTF2F2, GTF2H1
GTF2H2, GTF2H3, GTF2H4, GTF2H5, GTF2I, GTF2IRD1, GTF2IRD2, GTF2IRD2B, GTF3C1, GTF3C2, GTF3C3, GTF3C4, GTF3C5, GTPBP10, GTPBP3, GTPBP4, GZF1, GZMB, H1-0, H1-10, H1-3, H1-4, H1-6, H2AB1, H2AB3, H2AC12, H2AC14, H2AC4, H2AJ, H2AX, H2AZ2, H2BC1, H2BC11, H2BC12L, H2BC14, H2BC15, H2BC17, H2BC26, H3C11, H3C15, H4C4, H4C7, HABP4, HAND2, HARS2, HASPIN, HAT1, HAUS7, HBD, HBE1
HBP1, HCFC1, HCFC1R1, HDAC1, HDAC10, HDAC11, HDAC2, HDAC3, HDAC4, HDAC5, HDAC6, HDAC7, HDAC8, HDAC9, HDGF, HDGFL2, HDGFL3, HDHD2, HEATR1, HEBP2, HELB, HELQ, HELT, HELZ, HELZ2, HEMGN, HEPN1, HES2, HES4, HES7, HESX1, HEXIM1, HEY1, HEY2, HEYL, HHATL, HIC1, HIC2, HIF1A, HIF3A, HINFP, HINT1, HIPK1, HIPK2, HIPK3, HIRA, HIRIP3, HIVEP1, HIVEP2, HIVEP3
HLTF, HMBOX1, HMG20A, HMG20B, HMGA1, HMGA2, HMGB1, HMGB2, HMGB3, HMGN1, HMGN2, HMGN3, HMGN5, HMGXB4, HMMR, HMX2, HNF1A, HNF1B, HNF4A, HNF4G, HNRNPA0, HNRNPA1, HNRNPA1L3, HNRNPA2B1, HNRNPAB, HNRNPC, HNRNPD, HNRNPDL, HNRNPF, HNRNPH1, HNRNPH2, HNRNPH3, HNRNPK, HNRNPL, HNRNPLL, HNRNPM, HNRNPR, HNRNPU, HNRNPUL1, HOMER1, HOMER2, HOMEZ, HOOK3, HOPX, HORMAD1, HOXA1, HOXA10, HOXA11, HOXA13, HOXA2
HOXA3, HOXA4, HOXA5, HOXA6, HOXA7, HOXA9, HOXB2, HOXB3, HOXB4, HOXB5, HOXB6, HOXB7, HOXB8, HOXB9, HOXC10, HOXC11, HOXC12, HOXC13, HOXC4, HOXC5, HOXC6, HOXC8, HOXC9, HOXD10, HOXD11, HOXD12, HOXD8, HOXD9, HP1BP3, HPCA, HPCAL4, HPF1, HPSE, HR, HSBP1, HSD17B12, HSF1, HSF2BP, HSF4, HSFX2, HSFY2, HSP90AA1, HSP90AA2P, HSP90AB1, HSPA1L, HSPA2, HSPA6, HSPA8, HSPB1, HSPB2
HSPB8, HSPB9, HTT, HUS1, HUWE1, HYCC2, IARS1, ICE2, ID1, ID2, ID3, IER3, IER5, IFFO1, IFI16, IFRD1, IFRD2, IFT172, IGBP1, IGF2-AS, IGF2BP1, IGF2BP3, IGFBP3, IGFBP5, IGHMBP2, IKBKG, IKZF1, IKZF3, IKZF4, IL15, IL16, IL4I1, ILF2, ILF3, IMP3, IMP4, INCA1, INCENP, ING1, ING2, ING3, ING4, ING5, INO80, INSM2, INSR, INTS10, INTS11, INTS2, INTS6
INVS, IP6K1, IP6K2, IPMK, IPO11, IPO13, IPO4, IPO5, IPO8, IRAK1, IRAK1BP1, IRF2, IRF2BP2, IRF2BPL, IRF4, IRF5, IRF6, IRF7, IRF8, IRF9, IRX1, IRX2, IRX4, IRX5, ISCA1, ISCU, ISG20, ISG20L2, ISL1, ISL2, ISX, ISY1, ITGB1BP1, ITGB3BP, ITK, JAK2, JARID2, JAZF1, JDP2, JMJD1C, JPT1, JPT2, JRK, JRKL, JUN, JUNB, KALRN, KANSL1, KAT14, KAT2B
KAT5, KAT6A, KAT6B, KAT8, KATNBL1, KAZN, KBTBD8, KCMF1, KCNIP2, KCNIP3, KCNIP4, KCNJ12, KCNJ14, KCNN3, KCTD13, KDM1A, KDM2A, KDM2B, KDM3B, KDM4C, KDM5A, KDM5B, KDM5C, KDM5D, KDM6A, KHDRBS1, KHDRBS2, KHK, KHSRP, KIF17, KIF18A, KIF20B, KIF22, KIF23, KIF2A, KIF2C, KIF3B, KIFAP3, KIFC3, KIN, KIRREL2, KLF11, KLF12, KLF13, KLF16, KLF3, KLF4, KLF7, KLF8, KLF9
KLHDC2, KLHL15, KLHL7, KMT2B, KMT2C, KMT2D, KMT5B, KNL1, KNTC1, KPNA1, KPNA3, KPNA4, KPNA5, KPNA6, KPNB1, KPTN, KRBA1, KRBA2, KRI1, KRT18, KRT222, KRT23, KSR1, L3MBTL2, L3MBTL3, L3MBTL4, LACTB, LAGE3, LALBA, LANCL2, LARP1, LATS2, LBH, LBX1, LCOR, LCORL, LDB2, LEMD1, LEMD3, LENEP, LGALS1, LGALS14, LGALS3, LGALS4, LGALS8, LGALSL, LHX1, LHX2, LHX3, LHX4
LHX5, LHX6, LHX9, LIG3, LIG4, LIMK1, LIMK2, LIMS1, LIN9, LINGO4, LITAF, LMCD1, LMNA, LMNB1, LMNB2, LMO4, LMO7, LMX1A, LOX, LOXL1, LPIN1, LPIN2, LPIN3, LPP, LRRC10, LRRC41, LRSAM1, LSM1, LSM3, LSM5, LSM6, LSM7, LSM8, LTB4R, LTB4R2, LTC4S, LUC7L, LUC7L2, LUC7L3, LUZP1, LUZP4, LY6G5B, LYAR, LYN, LYPLA1, LZTR1, LZTS1, MAB21L1, MAB21L2, MACROH2A1
MACROH2A2, MAD1L1, MAD2L1BP, MAD2L2, MAF, MAF1, MAFA, MAFB, MAFF, MAFG, MAFK, MAGEA10, MAGEA11, MAGEA4, MAGEC1, MAGED1, MAGED4, MAGI3, MAGOH, MAK, MALT1, MAMDC4, MAML1, MAML2, MAML3, MANF, MAP1A, MAP1LC3A, MAP1LC3B, MAP2K2, MAP2K3, MAP2K4, MAP2K5, MAP2K6, MAP2K7, MAP3K11, MAP3K14, MAP3K2, MAP3K20, MAP3K3, MAP3K5, MAP3K7, MAP3K7CL, MAP4K4, MAP7, MAP7D1, MAPK1, MAPK10, MAPK11, MAPK12
MAPK14, MAPK3, MAPK4, MAPK6, MAPK7, MAPK8, MAPK8IP1, MAPK9, MAPKAP1, MAPKAPK2, MAPKAPK3, MAPKAPK5, MAPRE2, MAPRE3, MAPT, MARCHF8, MARS1, MAT2B, MATK, MATR3, MAX, MAZ, MBD1, MBD2, MBD3, MBD3L1, MBD4, MBD5, MBIP, MBNL1, MBNL2, MBP, MCFD2, MCL1, MCM10, MCM2, MCM3, MCM3AP, MCM4, MCM5, MCM6, MCM7, MCM8, MCRS1, MDC1, MDFI, MDFIC, MDK, MDM2, MDM4
MDN1, MECOM, MECP2, MECR, MED1, MED13, MED14, MED15, MED16, MED21, MED22, MED23, MED25, MED26, MED27, MED28, MED6, MED8, MEF2A, MEF2C, MEF2D, MEFV, MEIG1, MEIS1, MEIS2, MEIS3, MEN1, MEOX1, MEOX2, METTL3, MFGE8, MGA, MGMT, MIB2, MID1, MIDEAS, MIDN, MIER1, MIER3, MINPP1, MIOS, MIS12, MIS18BP1, MITF, MIXL1, MKI67, MKKS, MKNK1, MKNK2, MKRN3
MKX, MLF1, MLH1, MLH3, MLKL, MLLT1, MLLT10, MLLT3, MLLT6, MLX, MLXIPL, MMTAG2, MNAT1, MNS1, MNT, MNX1, MOB1B, MOB2, MOB3A, MOCS1, MORC1, MORC3, MORC4, MORF4L1, MORN4, MPG, MPHOSPH10, MPHOSPH8, MPO, MPP1, MRE11, MRFAP1, MRM2, MRNIP, MROH8, MRPL40, MRTFA, MRTFB, MS4A3, MSANTD4, MSC, MSH2, MSH3, MSH5, MSL3, MSN, MSRB2, MSX1, MT1A, MT1X
MT3, MTA1, MTA2, MTA3, MTCP1, MTF1, MTF2, MTMR2, MTMR3, MTOR, MTPN, MTREX, MTUS1, MUC1, MUSTN1, MUTYH, MVP, MX1, MX2, MXD4, MXI1, MYB, MYBBP1A, MYBL1, MYBL2, MYC, MYCBP, MYCBP2, MYCL, MYCN, MYCT1, MYD88, MYEF2, MYH11, MYH9, MYO18A, MYO18B, MYO1B, MYO6, MYO9B, MYOCD, MYOD1, MYOF, MYPN, MYPOP, MYSM1, MYT1, MYT1L, MYZAP, MZF1
NAA10, NAA15, NAA20, NAA38, NAB1, NACA4P, NACC1, NAIP, NANOG, NANOGNB, NANOGP1, NAP1L2, NAP1L3, NAP1L4, NARF, NASP, NAT10, NAT9, NAV1, NAV3, NBEA, NBN, NCALD, NCAPD2, NCAPD3, NCAPG, NCAPH, NCBP1, NCF4, NCK2, NCKIPSD, NCL, NCOA1, NCOA2, NCOA3, NCOA5, NCOA6, NCOA7, NCOR1, NCOR2, NDC1, NDC80, NDE1, NDN, NDP, NDRG1, NDUFA13, NDUFAF3, NDUFS7, NDUFS8
NECAB3, NECAP2, NEDD4, NEDD8, NEDD9, NEIL1, NEIL2, NEK1, NEK11, NEK3, NEK6, NEK9, NELFA, NELFB, NELFCD, NEMF, NES, NET1, NEURL1, NEUROD4, NEUROD6, NEUROG3, NF2, NFAT5, NFATC1, NFATC2, NFATC3, NFATC4, NFE2, NFE2L3, NFIA, NFIB, NFIC, NFIL3, NFIX, NFKB1, NFKBIA, NFKBIB, NFKBIE, NFKBIZ, NFS1, NFU1, NFX1, NFYA, NFYB, NFYC, NGDN, NGRN, NHLH1, NHLH2
NHP2, NHS, NIBAN2, NICN1, NIP7, NIPBL, NKRF, NKX2-1, NKX2-2, NKX2-3, NKX2-8, NKX3-1, NKX3-2, NKX6-1, NKX6-2, NKX6-3, NLK, NLRP1, NME1, NME2, NME8, NMES1, NMNAT1, NOB1, NOL10, NOL12, NOL3, NOL4, NOL6, NOL7, NOL8, NONO, NOP10, NOP14, NOP2, NOP53, NOP56, NOP58, NOP9, NOS3, NOSIP, NOTCH1, NOTCH2, NOVA1, NOX1, NPAS2, NPAS3, NPAS4, NPAT, NPEPPSL1
NPIPA1, NPM1, NPM2, NPRL2, NQO1, NR1D2, NR1H3, NR1I2, NR1I3, NR2C1, NR2C2, NR2C2AP, NR2E3, NR2F1, NR2F6, NR3C1, NR4A1, NR4A2, NR4A3, NR5A2, NR6A1, NRAP, NRBP1, NREP, NRF1, NRIP1, NRL, NRM, NSA2, NSD1, NSD2, NSFL1C, NSG1, NSL1, NSMCE1, NSMCE3, NSUN2, NT5C3A, NTAN1, NTHL1, NTMT1, NUBP1, NUCKS1, NUDC, NUDCD2, NUDT1, NUDT11, NUDT12, NUDT21, NUDT6
NUF2, NUFIP1, NUMA1, NUP107, NUP153, NUP155, NUP160, NUP210, NUP214, NUP37, NUP42, NUP43, NUP50, NUP54, NUP58, NUP62, NUP88, NUP93, NUP98, NUPR1, NUSAP1, NUTF2, NUTM1, NVL, NXF1, NXF2B, NXF3, NXN, OAS1, OAS2, OASL, OBI1, OCM, OCM2, OGFOD2, OGG1, OGT, OIT3, OLIG1, OLIG2, ONECUT1, ONECUT2, OPTN, ORC1, ORC2, ORC3, ORC4, ORC5, ORC6, OSBPL1A
OSBPL3, OSBPL6, OSR1, OSR2, OSTF1, OTOG, OTP, OTUD7A, OTX1, OTX2, OVOL1, OXA1L, OXR1, OXSR1, P2RY11, P3H4, PA2G4, PABIR2, PABPC3, PABPN1, PAICS, PAK1IP1, PAK2, PAK6, PALLD, PALS2, PAM, PAPOLA, PAPOLB, PAPOLG, PAPPA2, PAPSS1, PAPSS2, PARD6A, PARG, PARK7, PARN, PARP1, PARP2, PARP4, PARP6, PARP8, PARVA, PASD1, PATZ1, PAWR, PAX1, PAX2, PAX3, PAX5
PAX6, PAX7, PAX8, PAX9, PAXBP1, PAXIP1, PBK, PBRM1, PBX1, PBX3, PBX4, PCBD1, PCBD2, PCBP1, PCBP2, PCGF2, PCIF1, PCLAF, PCNA, PCNX4, PDC, PDCD11, PDCD2, PDCD5, PDCD6, PDCD7, PDE4DIP, PDE5A, PDE6G, PDGFB, PDGFRA, PDLIM2, PDLIM5, PDS5A, PDS5B, PDX1, PDZD2, PDZD4, PDZRN4, PEA15, PEBP4, PEG10, PELO, PELP1, PEMT, PENK, PER1, PER2, PER3, PES1
PFDN5, PFKFB1, PGK1, PHACTR3, PHB1, PHC1, PHC2, PHF1, PHF12, PHF19, PHF2, PHF20, PHF3, PHF5A, PHF6, PHF7, PHF8, PHLPP1, PHOX2A, PHOX2B, PHPT1, PHTF1, PIAS1, PIAS2, PIAS4, PICK1, PIK3C2G, PIK3CG, PIK3R5, PIN1, PIN4, PINX1, PIP4K2B, PIP5K1A, PISD, PITX1, PITX2, PITX3, PKIA, PKIB, PKN1, PKN3, PKNOX1, PKNOX2, PKP1, PKP2, PKP3, PKP4, PLA2G5, PLA2G7
PLAG1, PLAGL2, PLCB1, PLCB2, PLCB3, PLCD4, PLCG1, PLD1, PLD2, PLEC, PLEKHA1, PLEKHA2, PLEKHO1, PLK1, PLK2, PLK4, PLPBP, PLPP7, PLRG1, PLXNB3, PMF1, PML, PMM2, PMS1, PMS2, PMS2CL, PMS2P2, PNKP, PNMA1, PNMA2, PNMA3, PNMA8A, PNN, PNO1, PNRC1, POGZ, POLA1, POLB, POLD2, POLD3, POLD4, POLDIP2, POLDIP3, POLE, POLE2, POLE3, POLE4, POLH, POLI, POLK
POLL, POLM, POLN, POLQ, POLR1A, POLR1B, POLR1C, POLR1D, POLR1F, POLR1H, POLR2A, POLR2B, POLR2C, POLR2E, POLR2F, POLR2G, POLR2H, POLR2J, POLR2J2, POLR2K, POLR2L, POLR2M, POLR3D, POLR3E, POLR3F, POLR3H, POLR3K, POM121, POM121C, POMC, POP1, POP4, POP5, POP7, POU2F1, POU2F3, POU3F1, POU3F2, POU3F3, POU3F4, POU6F1, POU6F2, PPAN, PPARA, PPARD, PPARG, PPARGC1A, PPAT, PPFIA1, PPHLN1
PPIB, PPIE, PPIH, PPIL1, PPIL2, PPL, PPM1A, PPM1D, PPM1G, PPM1J, PPP1CB, PPP1CC, PPP1R10, PPP1R13B, PPP1R16B, PPP1R7, PPP1R8, PPP1R9B, PPP2CB, PPP2R1B, PPP2R2C, PPP2R3A, PPP2R3B, PPP2R3C, PPP2R5C, PPP2R5D, PPP3CA, PPP3CB, PPP4C, PPP4R2, PPP4R3A, PPP5C, PPP6C, PQBP1, PRAC1, PRAM1, PRC1, PRCC, PRDM10, PRDM11, PRDM15, PRDM16, PRDM2, PRDM4, PRDM5, PRDM8, PRDM9, PRDX1, PRDX4, PREB
PREP, PREX2, PRICKLE1, PRICKLE3, PRIM1, PRIM2, PRKAA2, PRKACA, PRKCA, PRKCB, PRKCD, PRKCG, PRKCI, PRKCQ, PRKCZ, PRKD1, PRKDC, PRKG1, PRKN, PRKRIP1, PRKX, PRKY, PRLR, PRM1, PRMT1, PRMT2, PRMT3, PRMT6, PROP1, PRP4K, PRPF18, PRPF19, PRPF3, PRPF4, PRPF40A, PRPF6, PRPF8, PRPH, PRR13, PRRC2A, PRRX1, PRSS23, PRSS8, PSIP1, PSMA1, PSMA2, PSMA3, PSMA4, PSMA5, PSMA6
PSMA7, PSMA8, PSMB3, PSMB5, PSMB7, PSMB8, PSMB9, PSMC1, PSMC3IP, PSMC4, PSMC5, PSMD10, PSMD14, PSMD7, PSMD9, PSME1, PSME2, PSME3, PSME3IP1, PSME4, PSMG2, PSPC1, PTBP1, PTBP3, PTEN, PTF1A, PTGES2, PTGES3, PTGIS, PTGS2, PTHLH, PTK2, PTK6, PTMS, PTP4A1, PTP4A2, PTP4A3, PTPA, PTPN14, PTPN18, PTPN2, PTPN22, PTPRE, PTS, PTTG1IP, PUM2, PUM3, PURA, PURB, PURG
PUS1, PUS7L, PWP1, PWP2, PYCR1, PYGB, PYGO1, PYGO2, PYHIN1, QARS1, QDPR, QSOX2, R3HDM2, RAB11B, RAB14, RAB17, RAB18, RAB24, RAB39B, RAB3IP, RAB43, RAB4A, RAB5B, RAB8A, RACGAP1, RACK1, RAD1, RAD17, RAD21, RAD23A, RAD23B, RAD50, RAD51, RAD51B, RAD51C, RAD51D, RAD52, RAD54B, RAD54L, RAD54L2, RAD9A, RAD9B, RADIL, RAE1, RAF1, RAG1, RAI1, RALGAPA1, RALGPS2, RAN
RANBP1, RANBP2, RANBP3, RANBP6, RANBP9, RANGAP1, RANGRF, RAP1A, RAP1B, RAPGEF3, RAPGEF5, RARA, RARB, RARG, RASGRF2, RASGRP3, RASL10A, RASSF1, RAVER1, RAVER2, RAX, RAX2, RB1, RB1CC1, RBAK, RBBP4, RBBP5, RBBP6, RBBP7, RBBP8, RBCK1, RBFOX2, RBL1, RBL2, RBM10, RBM11, RBM12, RBM14, RBM15, RBM17, RBM19, RBM22, RBM23, RBM27, RBM28, RBM34, RBM39, RBM4, RBM48, RBMS1
RBMS2, RBMS3, RBMX, RBMXL2, RBMY1A1, RBMY1B, RBMY1C, RBMY1D, RBMY1E, RBMY1F, RBPJ, RBPJL, RBX1, RCAN1, RCHY1, RCL1, RCOR1, RCOR3, RDM1, REC8, RECQL, RECQL4, RECQL5, REL, RELB, RENBP, RERE, RERG, REST, REV1, REV3L, REXO1, REXO2, REXO4, REXO5, RFC1, RFC2, RFC5, RFX1, RFX2, RFX3, RFX4, RFX5, RFX7, RFXANK, RFXAP, RGCC, RGN, RGS10, RGS12
RGS14, RGS16, RGS3, RGS4, RGS6, RGS7, RGS8, RHOA, RHOG, RHOXF2, RICTOR, RIF1, RIOX2, RIT2, RLF, RLIM, RMDN3, RNASEH1, RNASEH2A, RNF11, RNF111, RNF112, RNF113A, RNF114, RNF13, RNF14, RNF141, RNF144A, RNF2, RNF20, RNF208, RNF216, RNF24, RNF25, RNF34, RNF38, RNF4, RNF40, RNF6, RNF7, RNF8, RNMT, RNPC3, RNPS1, RO60, ROGDI, RORB, RORC, RP1, RP9
RPA1, RPA2, RPAIN, RPF1, RPF2, RPL10A, RPL10L, RPL12, RPL22, RPL31, RPL36, RPL4, RPL7, RPL8, RPLP0, RPP14, RPP21, RPP25, RPP40, RPRD1A, RPS19BP1, RPS24, RPS27, RPS27A, RPS3, RPS3A, RPS6KA1, RPS6KA2, RPS6KA3, RPS6KA4, RPS6KA5, RPS6KB1, RPS6KB2, RPS6KC1, RRAGA, RRAGC, RRAGD, RREB1, RRM2, RRM2B, RRN3, RRP1, RRP12, RRP1B, RRP7A, RRP7BP, RRP8, RRP9, RRS1, RSC1A1
RSF1, RSL1D1, RSL24D1, RSPH1, RSPH6A, RTCA, RTEL1, RTRAF, RUNX1, RUNX1T1, RUNX2, RUNX3, RUSC1, RUVBL1, RUVBL2, RWDD3, RXRA, RXRB, RXRG, RYR1, S100A1, S100A10, S100A13, S100A2, S100A6, S100A7, S100B, S100PBP, SACM1L, SACS, SAFB, SAFB2, SALL1, SALL2, SALL3, SALL4, SAMD12, SAMHD1, SAMSN1, SAP130, SAP18, SART1, SART3, SASH1, SAT1, SATB1, SAV1, SBDS, SC5D, SCAF11
SCAF4, SCAND1, SCAND2P, SCAND3, SCAP, SCAPER, SCD, SCGN, SCMH1, SCML1, SCML2, SCNM1, SCRT1, SDAD1, SDCBP, SEBOX, SEC13, SEC14L2, SEC23IP, SECISBP2, SEM1, SENP1, SENP2, SENP3, SENP7, SEPTIN10, SEPTIN4, SEPTIN5, SEPTIN7, SEPTIN8, SERBP1, SERF2, SERPINA3, SERPINA5, SERPINB10, SERPINB8, SERTAD1, SERTAD2, SET, SETBP1, SETD2, SETD7, SF1, SF3A1, SF3A2, SF3A3, SF3B1, SF3B2, SF3B3, SF3B5
SFMBT1, SFPQ, SFSWAP, SGCB, SGK1, SGK3, SGMS1, SGTA, SH3BGRL3, SH3KBP1, SHFL, SHOX, SHOX2, SHPRH, SIM1, SIM2, SIN3A, SINHCAF, SIPA1, SIRT1, SIRT2, SIRT6, SIVA1, SIX1, SIX3, SIX4, SIX5, SIX6, SKI, SKIC2, SKOR1, SKP1, SKP2, SLA, SLBP, SLC13A3, SLC1A3, SLC25A4, SLC25A47, SLC29A2, SLC2A4RG, SLC30A9, SLFN11, SLFN13, SLIRP, SLTM, SLU7, SLX9, SMAD1, SMAD2
SMAD3, SMAD4, SMAD5, SMAD6, SMAD7, SMAD9, SMARCA1, SMARCA2, SMARCA5, SMARCAL1, SMARCB1, SMARCC1, SMARCC2, SMARCD1, SMARCD2, SMARCD3, SMARCE1, SMC1A, SMC1B, SMC3, SMC4, SMC5, SMC6, SMG1, SMG6, SMG9, SMN1, SMOX, SMPX, SMU1, SMURF1, SMURF2, SMYD2, SNAI1, SNAI2, SNAP25, SNAP29, SNAPC1, SNAPC2, SNAPC3, SNAPC5, SNCB, SND1, SNRK, SNRNP200, SNRNP25, SNRNP40, SNRNP70, SNRPB, SNRPB2
SNRPC, SNRPD1, SNRPD2, SNRPD3, SNRPF, SNRPN, SNTG1, SNU13, SNUPN, SNURF, SNURFL, SNW1, SNX29P2, SNX6, SOAT1, SOCS7, SOD1, SOHLH2, SON, SORBS2, SORBS3, SOX1, SOX10, SOX11, SOX12, SOX13, SOX14, SOX15, SOX17, SOX2, SOX21, SOX3, SOX30, SOX4, SOX5, SOX6, SOX7, SOX8, SOX9, SP1, SP110, SP140, SP140L, SP3, SP4, SP5, SP6, SP7, SP8, SPAG16
SPAST, SPATA7, SPATC1L, SPATS2L, SPC24, SPCS2, SPDYA, SPEN, SPI1, SPIN2A, SPIN2B, SPMAP2, SPMIP6, SPN, SPOP, SPOUT1, SPRY3, SPTBN1, SPTBN4, SPZ1, SRC, SRCAP, SRD5A1, SREBF1, SREBF2, SREK1, SREK1IP1, SRF, SRP19, SRP68, SRPK1, SRPK2, SRPRA, SRRM1, SRRM2, SRSF1, SRSF10, SRSF11, SRSF12, SRSF4, SRSF5, SRSF6, SRSF7, SRSF8, SRSF9, SRY, SS18, SS18L1, SSBP3, SSBP4
SSH3, SSR4, SSRP1, SSX1, SSX2, SSX2IP, SSX3, SSX5, SSX8P, ST18, STAG1, STAG2, STAM, STAMBP, STAMBPL1, STAP2, STARD13, STAT1, STAT2, STAT3, STAT4, STAT5A, STAT5B, STAT6, STAU1, STAU2, STC1, STEAP3, STK11, STK17A, STK17B, STK24, STK26, STK32B, STK35, STK39, STK4, STMN1, STRADA, STRADB, STRBP, STRN3, STXBP1, SUB1, SUDS3, SUFU, SUGP1, SUGT1, SULF1, SUMO1
SUMO2, SUMO4, SUN1, SUPT16H, SUPT3H, SUPT4H1, SUPT5H, SURF6, SUV39H1, SUV39H2, SUZ12, SVIL, SWAP70, SYCP1, SYCP2, SYCP3, SYF2, SYMPK, SYNCRIP, SYNE1, SYNE2, SYNPO2, TACC1, TACC3, TADA1, TADA2A, TADA2B, TADA3, TAF1, TAF10, TAF11, TAF12, TAF13, TAF15, TAF1B, TAF1C, TAF2, TAF4, TAF5, TAF5L, TAF6, TAF6L, TAF7, TAF8, TAF9, TAL1, TAL2, TARBP2, TARDBP, TAS1R2
TASP1, TATDN2, TAX1BP1, TAX1BP3, TBC1D1, TBC1D2B, TBL1XR1, TBL1Y, TBL2, TBL3, TBPL1, TBPL2, TBR1, TBRG1, TBX1, TBX15, TBX2, TBX20, TBX3, TBX5, TBX6, TBXAS1, TBXT, TC2N, TCEA1, TCEA2, TCEA3, TCEAL1, TCEAL5, TCF12, TCF15, TCF19, TCF20, TCF21, TCF23, TCF3, TCF4, TCF7, TCF7L2, TCFL5, TCL1A, TCL1B, TCOF1, TCP1, TCP10L, TDG, TDP1, TDP2, TDRD7, TEAD1
TEAD3, TEAD4, TEF, TELO2, TEN1, TENM4, TENT4A, TEP1, TERF1, TERF2, TERF2IP, TERT, TESK2, TESMIN, TET1, TEX14, TFAM, TFAP2A, TFAP2B, TFAP2C, TFDP1, TFDP2, TFDP3, TFEC, TFIP11, TGFA, TGFB1I1, TGFBI, TGIF1, TGIF2, TGIF2LX, TGIF2LY, TGM2, TGS1, THAP1, THAP10, THAP11, THAP12, THAP2, THAP5, THAP6, THAP7, THAP9, THOC1, THOC2, THOC3, THOC5, THRA, THRAP3, THRB
THRSP, THYN1, TIA1, TIAL1, TIAM1, TIGAR, TIGD6, TIMELESS, TINF2, TIPARP, TIPIN, TJP1, TJP2, TLCD4, TLE1, TLE2, TLE3, TLE4, TLE5, TLE6, TLK2, TLX1, TLX2, TMA16, TMEM243, TMEM43, TMF1, TMPO, TNFAIP3, TNFRSF10C, TNFRSF10D, TNFRSF6B, TNIP2, TNK2, TNKS, TNNI1, TNP2, TNPO3, TNRC6A, TOB1, TOB2, TOE1, TOMM40L, TOP1, TOP2A, TOP2B, TOP3A, TOPBP1, TOPORS, TOR1A
TOR1AIP1, TOX, TOX3, TOX4, TP53, TP53BP1, TP53BP2, TP53INP1, TP53INP2, TP53RK, TP53TG3E, TP73, TPR, TPRKB, TPT1, TPX2, TRA2A, TRADD, TRAF4, TRAK1, TRAPPC8, TRDMT1, TRERF1, TREX1, TREX2, TRIB3, TRIM10, TRIM21, TRIM24, TRIM25, TRIM27, TRIM31, TRIM32, TRIM33, TRIM35, TRIM36, TRIM38, TRIM40, TRIM41, TRIM42, TRIM46, TRIM48, TRIM50, TRIM55, TRIM56, TRIM6, TRIM62, TRIM68, TRIM69, TRIM7
TRIM73, TRIM74, TRIM8, TRIOBP, TRIP12, TRIP13, TRIP4, TRIP6, TRIT1, TRMT1, TRMT1L, TRNT1, TRPM3, TRPS1, TRPV3, TSC2, TSC22D1, TSC22D3, TSEN2, TSG101, TSHZ1, TSN, TSNAX, TSPY1, TSPYL1, TSPYL2, TSR1, TTF1, TTF2, TTLL13, TUB, TUBB2A, TUBD1, TUBG1, TULP1, TULP3, TUT4, TUT7, TWIST1, TXN, TXNDC2, TXNIP, TXNL4A, TYK2, TYMP, TYMS, U2AF1, U2AF2, UACA, UBA1
UBA2, UBA3, UBA52, UBA7, UBASH3A, UBB, UBC, UBD, UBE2A, UBE2B, UBE2C, UBE2D1, UBE2D3, UBE2E1, UBE2E3, UBE2G1, UBE2G2, UBE2H, UBE2I, UBE2L3, UBE2N, UBE2U, UBE2V1, UBE2V2, UBE3A, UBIAD1, UBL3, UBL4A, UBN1, UBOX5, UBP1, UBQLN1, UBQLN2, UBQLN4, UBR5, UBTF, UBXN11, UFD1, UGT2A1, UGT2A2, UGT2B4, UGT2B7, UHMK1, UHRF1, UHRF2, UMPS, UNCX, UNG, UNKL, UPF1
UPF2, UPF3A, UPF3B, URB1, URB2, URI1, USF1, USF2, USO1, USP1, USP11, USP12, USP16, USP18, USP24, USP37, USP39, USP4, USP44, USP48, USP49, USP6, USP7, UTP11, UTP14C, UTP15, UTP18, UTP3, UTP4, UTP6, UTY, UXT, VAV1, VAV2, VAX1, VBP1, VCP, VCX2, VCX3A, VCY1B, VDR, VEZF1, VGLL4, VHL, VPS37A, VPS72, VRK1, VRK3, VRTN, VSX1
VSX2, WAC, WAPL, WARS2, WAS, WASF3, WASL, WBP11, WBP4, WDCP, WDHD1, WDR3, WDR33, WDR36, WDR55, WDR74, WDR77, WEE1, WHR1, WIZ, WRN, WRNIP1, WSB1, WT1, WTAP, WWOX, WWTR1, XAB2, XAF1, XAGE1B, XBP1, XIAP, XPC, XPO1, XPO4, XPO5, XPO6, XPO7, XPOT, XRCC1, XRCC3, XRCC4, XRCC5, XRCC6, XRN2, XRRA1, YAF2, YAP1, YBX2, YBX3
YLPM1, YPEL1, YPEL2, YTHDC1, YWHAE, YWHAH, YWHAQ, YY1, YY1AP1, YY2, ZAP70, ZBED1, ZBED2, ZBED4, ZBTB1, ZBTB10, ZBTB14, ZBTB16, ZBTB17, ZBTB18, ZBTB20, ZBTB21, ZBTB24, ZBTB25, ZBTB26, ZBTB38, ZBTB39, ZBTB4, ZBTB40, ZBTB43, ZBTB48, ZBTB49, ZBTB5, ZBTB7A, ZBTB7B, ZBTB9, ZC3H14, ZC3H7A, ZC3H7B, ZC3H8, ZC3HAV1, ZC3HC1, ZCCHC14, ZCCHC17, ZCCHC2, ZCCHC4, ZCCHC7, ZCRB1, ZCWPW1, ZEB1
ZEB2, ZFAND3, ZFAND5, ZFAT, ZFHX2, ZFHX3, ZFHX4, ZFP14, ZFP3, ZFP30, ZFP36, ZFP36L1, ZFP36L2, ZFP37, ZFP41, ZFP64, ZFP69, ZFP82, ZFP91, ZFPL1, ZFR, ZFX, ZFY, ZGPAT, ZHX1, ZHX2, ZHX3, ZIC1, ZIC2, ZIC3, ZIC4, ZIC5, ZKSCAN2, ZKSCAN3, ZKSCAN5, ZKSCAN7, ZKSCAN8, ZMAT1, ZMAT2, ZMAT3, ZMAT4, ZMIZ1, ZMIZ2, ZMYM2, ZMYM3, ZMYM4, ZMYM5, ZMYM6, ZMYND11, ZMYND12
ZMYND8, ZNF106, ZNF112, ZNF12, ZNF121, ZNF124, ZNF131, ZNF132, ZNF134, ZNF136, ZNF138, ZNF14, ZNF140, ZNF141, ZNF142, ZNF146, ZNF148, ZNF155, ZNF157, ZNF16, ZNF160, ZNF165, ZNF174, ZNF177, ZNF182, ZNF189, ZNF19, ZNF195, ZNF197, ZNF2, ZNF200, ZNF202, ZNF205, ZNF207, ZNF208, ZNF211, ZNF212, ZNF213, ZNF215, ZNF217, ZNF219, ZNF226, ZNF232, ZNF233, ZNF235, ZNF236, ZNF239, ZNF24, ZNF248, ZNF25
ZNF253, ZNF256, ZNF26, ZNF260, ZNF263, ZNF264, ZNF266, ZNF267, ZNF273, ZNF274, ZNF276, ZNF277, ZNF280A, ZNF280B, ZNF280D, ZNF282, ZNF285, ZNF300, ZNF311, ZNF317, ZNF318, ZNF319, ZNF32, ZNF320, ZNF324B, ZNF329, ZNF334, ZNF335, ZNF337, ZNF33A, ZNF34, ZNF341, ZNF343, ZNF346, ZNF35, ZNF350, ZNF354A, ZNF354B, ZNF358, ZNF362, ZNF367, ZNF37A, ZNF382, ZNF384, ZNF385D, ZNF394, ZNF395, ZNF396, ZNF398, ZNF407
ZNF41, ZNF410, ZNF414, ZNF419, ZNF423, ZNF426, ZNF43, ZNF432, ZNF44, ZNF445, ZNF451, ZNF468, ZNF471, ZNF473, ZNF479, ZNF483, ZNF484, ZNF491, ZNF496, ZNF500, ZNF501, ZNF506, ZNF512, ZNF512B, ZNF518B, ZNF519, ZNF521, ZNF524, ZNF526, ZNF527, ZNF528, ZNF532, ZNF536, ZNF543, ZNF547, ZNF549, ZNF550, ZNF552, ZNF554, ZNF557, ZNF558, ZNF559, ZNF560, ZNF561, ZNF562, ZNF565, ZNF566, ZNF567, ZNF571, ZNF572
ZNF576, ZNF585A, ZNF589, ZNF592, ZNF594, ZNF595, ZNF596, ZNF606, ZNF614, ZNF616, ZNF620, ZNF621, ZNF622, ZNF644, ZNF646, ZNF648, ZNF649, ZNF652, ZNF654, ZNF660, ZNF662, ZNF664, ZNF668, ZNF669, ZNF680, ZNF682, ZNF684, ZNF688, ZNF697, ZNF70, ZNF706, ZNF709, ZNF711, ZNF721, ZNF74, ZNF740, ZNF747, ZNF75A, ZNF75D, ZNF763, ZNF764, ZNF768, ZNF77, ZNF771, ZNF772, ZNF780A, ZNF781, ZNF785, ZNF786, ZNF787
ZNF79, ZNF792, ZNF793, ZNF8, ZNF804B, ZNF81, ZNF816, ZNF818P, ZNF835, ZNF92, ZNF93, ZNFX1, ZNHIT3, ZPR1, ZRANB1, ZRANB2, ZRANB3, ZRSR2, ZRSR2P1, ZSCAN10, ZSCAN16, ZSCAN2, ZSCAN20, ZSCAN21, ZSCAN22, ZSCAN26, ZSCAN29, ZSCAN32, ZSWIM2, ZSWIM3, ZWINT, ZXDA, ZXDB